SynGO synapse annotation of Gng3
GO-CAM causal activity model. Organism: Mus musculus.
Rationale: Figure 1a: experimental design; to determine the specificities of G-protein Gβγ subunits for the SNARE complex upon activation of α2a-Adrenergic Receptor (ADRA2A), authors used synaptosomes collected from the brains of wild-type, α2aAR KO, and FLAG-α2a-Adrenergic Receptor mice and co-IP of SNAP25 and Gβγ. Figure 3, 7: anti-SNAP25 pulldown yields Gγ3 (GNG3) and the relative amount thereof was affected by epinephrine stimulation to activate the α2a-Adrenergic Receptor.. Experimental description: result section: "To determine the specificities of Gβγ subunits for the SNARE complex upon activation of α2aAR, we used synaptosomes collected from the brains of wild-type (WT), α2aAR KO, and FLAG-α2aAR mice." M&M: "Epinephrine (catalog E4642), prazosin (catalog P7791), and propranolol (catalog P0884) were purchased from Sigma-Aldrich." "For immunoprecipitations, rabbit anti-SNAP25 (Sigma-Aldrich, S9684) and rabbit ChromePure IgG (Jackson Immunoresearch, 011-030-003) were used."

Annotated activities:
1. activity of Gng3 [PMID 34932372]
   occurs in: synapse [PMID 34932372]

Gene products: Gng3